Pathway: fatty acid beta-oxidation
Organism: Shewanella loihica (strain ATCC BAA-1088 / PV-4)

Class: Lipid metabolism

Member: 3-ketoacyl-CoA thiolase, gene fadA (Shew_0018), UniProt A3Q8U3, EC 2.3.1.16
  an acyl-CoA + acetyl-CoA = a 3-oxoacyl-CoA + CoA [RHEA:21564]
  Location: Cytoplasm
  Evidence for the pathway: by sequence model
Member: Fatty acid oxidation complex subunit alpha, gene fadB (Shew_0019), UniProt A3Q8U4, EC 4.2.1.17, 5.1.2.3, 5.3.3.8, 1.1.1.35
  a (3S)-3-hydroxyacyl-CoA + NAD(+) = a 3-oxoacyl-CoA + NADH + H(+) [RHEA:22432]
  a (3S)-3-hydroxyacyl-CoA = a (2E)-enoyl-CoA + H2O [RHEA:16105]
  a 4-saturated-(3S)-3-hydroxyacyl-CoA = a (3E)-enoyl-CoA + H2O [RHEA:20724]
  (3S)-3-hydroxybutanoyl-CoA = (3R)-3-hydroxybutanoyl-CoA [RHEA:21760]
  a (3Z)-enoyl-CoA = a 4-saturated (2E)-enoyl-CoA [RHEA:45900]
  a (3E)-enoyl-CoA = a 4-saturated (2E)-enoyl-CoA [RHEA:45228]
  Function: Involved in the aerobic and anaerobic degradation of long-chain fatty acids via beta-oxidation cycle. Catalyzes the formation of 3-oxoacyl-CoA from enoyl-CoA via L-3-hydroxyacyl-CoA. It can also use D-3-hydroxyacyl-CoA and cis-3-enoyl-CoA as substrate.
  Evidence for the pathway: by sequence model
Member: 3-ketoacyl-CoA thiolase, gene fadI (Shew_2426), UniProt A3QFP4, EC 2.3.1.16
  an acyl-CoA + acetyl-CoA = a 3-oxoacyl-CoA + CoA [RHEA:21564]
  Location: Cytoplasm
  Function: Catalyzes the final step of fatty acid oxidation in which acetyl-CoA is released and the CoA ester of a fatty acid two carbons shorter is formed.
  Evidence for the pathway: by sequence model
Member: Fatty acid oxidation complex subunit alpha, gene fadJ (Shew_2425), UniProt A3QFP3, EC 4.2.1.17, 5.1.2.3, 1.1.1.35
  a (3S)-3-hydroxyacyl-CoA = a (2E)-enoyl-CoA + H2O [RHEA:16105]
  a 4-saturated-(3S)-3-hydroxyacyl-CoA = a (3E)-enoyl-CoA + H2O [RHEA:20724]
  a (3S)-3-hydroxyacyl-CoA + NAD(+) = a 3-oxoacyl-CoA + NADH + H(+) [RHEA:22432]
  (3S)-3-hydroxybutanoyl-CoA = (3R)-3-hydroxybutanoyl-CoA [RHEA:21760]
  Location: Cytoplasm
  Function: Catalyzes the formation of a hydroxyacyl-CoA by addition of water on enoyl-CoA. Also exhibits 3-hydroxyacyl-CoA epimerase and 3-hydroxyacyl-CoA dehydrogenase activities.
  Evidence for the pathway: by sequence model
